# MAPK8IP1
Type: protein
Organism: Homo sapiens
Identifier: Q9UQF2
Protein name: C-Jun-amino-terminal kinase-interacting protein 1

Targets:
1. MAPK8IP1 up-regulates MAP2K7 by binding. PMID 10490659
2. MAPK8IP1 up-regulates MAP3K10 by binding. PMID 15767678
3. MAPK8IP1 down-regulates MAP3K12 by binding. PMID 11432832
4. MAPK8IP1 down-regulates MAP4K2 by binding. PMID 10702297
5. MAPK8IP1 down-regulates MAPK8 by binding. PMID 10490659, PMID 15141161, PMID 9922370, PMID 18486448
6. MAPK8IP1 down-regulates MAPK9 by binding. PMID 10490659
7. MAPK8IP1 down-regulates NOTCH1 by binding. PMID 20508646
8. MAPK8IP1 down-regulates RBPJ by binding. PMID 20508646